MNXR173115: UTP:D-fructose-6-phosphate 1-phosphotransferase

Reaction: UTP (MNXM1101474) + beta-D-fructose 6-phosphate (MNXM1107898) = UDP (MNXM1102128) + beta-D-fructose 1,6-bisphosphate (MNXM1364229) + H(+) (MNXM1)
Mass and charge balanced.
Compounds:
- UTP (MNXM1101474; chebi:46398), C9H11N2O15P3, charge -4, SMILES O=C1C=CN([C@@H]2O[C@H](COP(=O)([O-])OP(=O)([O-])OP(=O)([O-])[O-])[C@@H](O)[C@H]2O)C(=O)N1
- beta-D-fructose 6-phosphate (MNXM1107898; chebi:57634), C6H11O9P, charge -2, SMILES O=P([O-])([O-])OC[C@H]1O[C@](O)(CO)[C@@H](O)[C@@H]1O
- UDP (MNXM1102128; chebi:58223), C9H11N2O12P2, charge -3, SMILES O=C1C=CN([C@@H]2O[C@H](COP(=O)([O-])OP(=O)([O-])[O-])[C@@H](O)[C@H]2O)C(=O)N1
- beta-D-fructose 1,6-bisphosphate (MNXM1364229; chebi:32966), C6H10O12P2, charge -4, SMILES O=P([O-])([O-])OC[C@H]1O[C@](O)(COP(=O)([O-])[O-])[C@@H](O)[C@@H]1O
- H(+) (MNXM1; mnx:PROTON), H, charge 1, SMILES [H+]
EC numbers: 2.7.1.11 (6-phosphofructokinase)

The same reaction in each source database:
- BiGG r0191 (UTP:D-fructose-6-phosphate 1-phosphotransferase): D-Fructose 1,6-bisphosphate + H+ + UDP C9H11N2O12P2 = D-Fructose 6-phosphate + UTP C9H11N2O15P3
- KEGG R00769 (UTP:D-fructose-6-phosphate 1-phosphotransferase): UTP + D-Fructose 6-phosphate <=> UDP + D-Fructose 1,6-bisphosphate
- ModelSEED rxn00556 (UTP:D-fructose-6-phosphate 1-phosphotransferase; R00769): UTP + D-fructose-6-phosphate = UDP + H+ + D-fructose-1,6-bisphosphate
- ModelSEED rxn15065 (UTP:D-fructose-6-phosphate 1-phosphotransferase; R00769): UTP + beta-D-Fructose 6-phosphate = UDP + H+ + beta-D-Fructose 1,6-bisphosphate
